Igf1: innate immunity interactions
Curated in InnateDB. Organism: Mus musculus.

Complex of 3 interactors (transcriptional regulation; Igf1 dna). chromatin immunoprecipitation assay, skeletal muscle myoblast, myoblast cell line, PMID 17303652